MNXR127034: oligopeptide-transporting ATPase

Reaction: L-alanyl-L-histidine (MNXM1368628) [side 1] + H(+) (MNXM1) [side 1] + ADP (MNXM40333) [side 1] + phosphate (MNXM9) [side 1] = L-alanyl-L-histidine (MNXM1368628) [side 2] + ATP (MNXM3) [side 1] + H2O (WATER) [side 1]
Mass and charge balanced. Transport between compartments.
EC numbers: 3.6.3.23 (Transferred entry: 7.4.2.6); 3.A.1.5.-

The same reaction in each source database:
- ModelSEED rxn05543 (oligopeptide-transporting ATPase; 3.6.3.23-RXN.ce.metaexp.CPD-13401_CPD-13401; ATP phosphohydrolase (oligopeptide-importing); Dipeptide transport via ABC system (ala-his); oligopeptide permease): H2O [inside] + ATP [inside] + Ala-His [outside] = ADP [inside] + Phosphate [inside] + H+ [inside] + Ala-His [inside]
